Organism: Homo sapiens

Regulation collected from pathway and interaction resources:
- Binding partners, no direction known: [this gene product] [HINT, HPRD; PMID 17148457, 17897951, 7686157]; PTX3 [HINT, InnateDB, Lit-BM-17; PMID 19632990, 21490156]

Intercellular roles and location: extracellular, intracellular, ligand, plasma membrane, receptor, secreted

Target: FCN1
Identifier: O00602
Protein name: Ficolin-1